# TGFb Family Member

Organism: Homo sapiens
Source: ImmPort immune gene lists

Genes (33):
BMP1, BMP10, BMP15, BMP2, BMP3, BMP4, BMP5, BMP6, BMP7, BMP8A, BMP8B, GDF1, GDF10, GDF11, GDF15, GDF2, GDF3, GDF5, GDF6, GDF7, GDF9, GDNF, INHA, INHBA, INHBB,
INHBC, INHBE, LEFTY1, LEFTY2, NODAL, TGFB1, TGFB2, TGFB3
